Arginine biosynthesis

Organism: Oryza sativa
Source: Plant Reactome R-OSA-1119263; GO: obsolete L-arginine biosynthetic process via ornithine (GO:0042450)

L-glutamate and L- glutamine act as precursors for arginine biosynthesis. L-glutamate and L-glutamine are converted to L-ornithine and carbamoyl-phosphate respectively, which come together to form L-citruline which is converted L-arginine via L-argino-succinate. In the final step argininosuccinate lyase (OsASL1) cleaves L-argininosuccinate to arginine and fumarate and OsASl1 is experimentally verified to catalize this final step. This pathway is localized in the plastids. An alternate transcript OsASL2 is reported to be localized to the cytosol.
Developed by Gramene.org
Evidence (PubMed): 24694754, 24528386, 16122935

Part of: Amino acid biosynthesis

Steps in order:

(1) Conversion of L-Gln to carbamoyl phosphate
Inputs: L-Gln + 2 ATP + CO2 + 2 H2O
Outputs: L-Glu + 2 ADP + Pi + CAP
Compartment: plastid stroma
Catalysed by: Carbamoyl-phosphate synthase (glutamine-hydrolyzing), carbamoyl-phosphate synthase (glutamine-hydrolyzing) activity (EC 6.3.5.5)
Carbon dioxide is converted into carbamoyl-phosphate by the enzymatic activity of Carbamoyl-phosphate synthase (glutamine-hydrolyzing).
Where:
  L-Gln = L-glutamine zwitterion
  L-Glu = L-glutamate(1-)
  CAP = carbamoyl phosphate
  Carbamoyl-phosphate synthase (glutamine-hydrolyzing) = any of carbamoyl-phosphate synthase (LOC_OS02G47850), Carbamoyl-phosphate synthase
Next: step 8
Leads on, in another pathway, to: Ornithine carbamoyltransferase (in Arginine biosynthesis II (acetyl cycle)); ornithine carbamoyltransferase (in Proline biosynthesis V (from arginine)); ornithine carbamoyltransferase (L-ornithine to L-citrulline) (in Citrulline biosynthesis)

(2) L-Glu converts to NAcGlu
Inputs: L-Glu + Ac-CoA
Outputs: NAcGlu + CoA-SH
Compartment: plastid stroma
Catalysed by: Aminoacid-N-acetyltransferase (Os03g0431200), L-glutamate N-acetyltransferase activity, acting on acetyl-CoA as donor (EC 2.3.1.1)
L-glutamate is converted to N-acetyl-L-glutamate by enzymatic activity of amino-acid N-acetyltransferase.
Where:
  Ac-CoA = acetyl-CoA(4-)
  NAcGlu = N-acetyl-L-glutamic acid
  CoA-SH = coenzyme A(4-)
Next: step 3

(3) Conversion of NAcGlu to N-acetylglutamyl phosphate
Inputs: NAcGlu + ATP
Outputs: N-acetylglutamyl-phosphate + ADP
Compartment: plastid stroma
Catalysed by: Acetylglutamate kinase, acetylglutamate kinase activity (EC 2.7.2.8)
N-acetyl-L-glutamate is converted to N-acetylglutamyl-phosphate by enzymatic activity of acetylglutamate kinase.
Where:
  N-acetylglutamyl-phosphate = N-acetyl-L-gamma-glutamyl phosphate
  Acetylglutamate kinase = any of acetylglutamate kinase (LOC_Os02g44000), acetylglutamate kinase (Os04g0550500)
Next: step 4

(4) Conversion of N-acetylglutamyl phosphate to N-acetyl-L-glutamate-5-semialdehyde
Inputs: N-acetylglutamyl-phosphate + NADPH
Outputs: N-acetyl-L-glutamate 5-semialdehyde + NADP+ + Pi
Compartment: plastid stroma
Catalysed by: N-acetyl-gamma-glutamyl-phosphate reductase, N-acetyl-gamma-glutamyl-phosphate reductase (NADP+) activity (EC 1.2.1.38)
N-acetylglutamyl-phosphate is converted to N-acetyl-L-glutamate 5-semialdehyde by enzymatic activity of N-acetyl-gamma-glutamyl-phosphate reductase.
Where:
  N-acetyl-L-glutamate 5-semialdehyde = 2-acetamido-5-oxopentanoic acid
  N-acetyl-gamma-glutamyl-phosphate reductase = any of N-acetyl-gamma-glutamyl-phosphate reductase (LOC_Os10g35170), N-acetyl-gamma-glutamyl-phosphate reductase (Os03g0617900)
Next: step 5

(5) Conversion of L-Glu to N-acetyl-L-ornithine
Inputs: L-Glu + N-acetyl-L-glutamate 5-semialdehyde
Outputs: N-acetyl-L-ornithine + 2OG
Compartment: plastid stroma
Catalysed by: acetylornithine transaminase, aspartate-semialdehyde dehydrogenase (NADP+) activity (EC 1.2.1.11)
N-acetyl-L-glutamate 5-semialdehyde is converted to N-acetyl-L-ornithine by enzymatic activity of acetylornithine aminotransferase.
Where:
  N-acetyl-L-ornithine = N(2)-acetyl-L-ornithine
  2OG = 2-oxoglutarate(2-)
  acetylornithine transaminase = any of acetylornithine transaminase (LOC_Os05g03830), acetylornithine transaminase (LOC_Os07g27780)
Next: step 6, step 7

(6) Synthesis of L-Ornithine catalyzed by acetyltransferase
Inputs: N-acetyl-L-ornithine + L-Glu
Outputs: L-Orn + NAcGlu
Compartment: plastid stroma
Catalysed by: Glutamate-N-acetyltransferase (Os03g0279400), L-glutamate N-acetyltransferase activity, acting on acetyl-L-ornithine as donor (EC 2.3.1.35)
N-acetyl-L-orchithine reacts with L-glutamate to create N-acetyl-L-glutamate and L-ornithine due to the enzymatic activity of Glutamate N-acetyltransferase.
Where:
  L-Orn = L-ornithinium(1+)
Next: step 8
Leads on, in another pathway, to: Ornithine carbamoyltransferase (in Arginine biosynthesis II (acetyl cycle)); ornithine carbamoyltransferase (in Proline biosynthesis V (from arginine)); ornithine carbamoyltransferase (L-ornithine to L-citrulline) (in Citrulline biosynthesis)

(7) Synthesis of L-Ornithine catalyzed by deacetylase
Inputs: N-acetyl-L-ornithine + H2O
Outputs: L-Orn + CH3COO-
Compartment: plastid stroma
Catalysed by: Acetylornithine deacetylase (Os02g0690800), acetylornithine deacetylase activity (EC 3.5.1.16)
N-acetyl-L-ornithine is converted to L-ornithine by enzymatic activity of an unknown gene product.
Where:
  CH3COO- = acetic acid
Next: step 8
Leads on, in another pathway, to: ornithine carbamoyltransferase (in Proline biosynthesis V (from arginine)); ornithine carbamoyltransferase (L-ornithine to L-citrulline) (in Citrulline biosynthesis)

(8) Conversion of L-Ornithine to L-citrulline
Inputs: L-Orn + CAP
Outputs: L-Cit + Pi
Compartment: plastid stroma
Catalysed by: ornithine carbamoyltransferase (Os02g0704800), ornithine carbamoyltransferase activity (EC 2.1.3.3)
Carbamoyl-phosphate is combined with L-ornithine by enzymatic activity of Ornithine carbamoyltransferase to create citrulline.
Where:
  L-Cit = L-citrulline zwitterion
Follows, from another pathway: arginase (in Citrulline biosynthesis)
Next: step 9

(9) Conversion of L-citrulline to L-argininosuccinate
Inputs: L-Asp + L-Cit + ATP
Outputs: N-(L-Arginino)succinate + PPi + adenosine 5'-monophosphate
Compartment: plastid stroma
Catalysed by: Argininosuccinate synthase, argininosuccinate synthase activity (EC 6.3.4.5)
Citrulline is converted into L-arginino-succinate by the enzymatic activity of Argininosuccinate synthase.
Where:
  L-Asp = L-aspartate(1-)
  N-(L-Arginino)succinate = (N(omega)-L-arginino)succinate(1-)
  Argininosuccinate synthase = any of argininosuccinate synthase (Os12g0235800), argininosuccinate synthase (LOC_OS11G19770)
Next: step 10

(10) Synthesis of Arginine from L-argininosuccinate
Inputs: N-(L-Arginino)succinate
Outputs: L-Arg + FUMA
Compartment: plastid stroma
Catalysed by: argininosuccinate lyase (Os03g0305500), argininosuccinate lyase activity (EC 4.3.2.1)
L-arginino-succinate is converted into L-arginine by enzymatic activity of Argininosuccinate lyase.
Where:
  L-Arg = L-argininium(1+)
  FUMA = fumarate(1-)
Leads on, in another pathway, to: arginase (in Citrulline biosynthesis); Conversion of arginine to ornithine (in Arginine degradation)

Participating genes (15): CARB, LOC_OS02G47850, LOC_OS11G19770, LOC_Os02g44000, LOC_Os05g03830, LOC_Os07g27780, LOC_Os10g35170, Os02g0690800, Os02g0704800, Os03g0279400, Os03g0305500, Os03g0431200, Os03g0617900, Os04g0550500, Os12g0235800